Reaction: (8Z,11Z,14Z,17Z)-eicosatetraenoyl-CoA (MNXM1104574) + malonyl-CoA (MNXM1106093) + H(+) (MNXM1) = CO2 (MNXM13) + 3-oxo-(10Z,13Z,16Z,19Z)-docosatetraenoyl-CoA (MNXM146932) + CoA (MNXM727276)
Mass and charge balanced.
Compounds:
- (8Z,11Z,14Z,17Z)-eicosatetraenoyl-CoA (MNXM1104574; chebi:74265), C41H62N7O17P3S, charge -4, SMILES CC/C=C\C/C=C\C/C=C\C/C=C\CCCCCCC(=O)SCCNC(=O)CCNC(=O)[C@H](O)C(C)(C)COP(=O)([O-])OP(=O)([O-])OC[C@H]1O[C@@H](N2C=NC3=C2N=CN=C3N)[C@H](O)[C@@H]1OP(=O)([O-])[O-]
- malonyl-CoA (MNXM1106093; chebi:57384), C24H33N7O19P3S, charge -5, SMILES CC(C)(COP(=O)([O-])OP(=O)([O-])OC[C@H]1O[C@@H](N2C=NC3=C2N=CN=C3N)[C@H](O)[C@@H]1OP(=O)([O-])[O-])[C@@H](O)C(=O)NCCC(=O)NCCSC(=O)CC(=O)[O-]
- H(+) (MNXM1; mnx:PROTON), H, charge 1, SMILES [H+]
- CO2 (MNXM13; chebi:16526), CO2, charge 0, SMILES O=C=O
- 3-oxo-(10Z,13Z,16Z,19Z)-docosatetraenoyl-CoA (MNXM146932; chebi:74334), C43H64N7O18P3S, charge -4, SMILES CC/C=C\C/C=C\C/C=C\C/C=C\CCCCCCC(=O)CC(=O)SCCNC(=O)CCNC(=O)[C@H](O)C(C)(C)COP(=O)([O-])OP(=O)([O-])OC[C@H]1O[C@@H](N2C=NC3=C2N=CN=C3N)[C@H](O)[C@@H]1OP(=O)([O-])[O-]
- CoA (MNXM727276; chebi:57287), C21H32N7O16P3S, charge -4, SMILES CC(C)(COP(=O)([O-])OP(=O)([O-])OC[C@H]1O[C@@H](N2C=NC3=C2N=CN=C3N)[C@H](O)[C@@H]1OP(=O)([O-])[O-])[C@@H](O)C(=O)NCCC(=O)NCCS

The same reaction in each source database:
- BiGG: CO2 CO2 + Coenzyme A + 3-oxo-docosa-10,13,16,19-all-cis-tetraenoyl-CoA = H+ + Malonyl CoA C24H33N7O19P3S + Eicosatetranoyl coenzyme A
- Rhea: (8Z,11Z,14Z,17Z)-eicosatetraenoyl-CoA + malonyl-CoA + H(+) = 3-oxo-(10Z,13Z,16Z,19Z)-docosatetraenoyl-CoA + CO2 + CoA
- VMH: h + eicosatetranoyl coenzyme A + Malonyl-CoA => Carbon dioxide + Coenzyme A + 3-oxo-docosa-10,13,16,19-all-cis-tetraenoyl-CoA
- VMH: h + Malonyl-CoA + eicosatetranoyl coenzyme A => Carbon dioxide + Coenzyme A + 3-oxo-docosa-10,13,16,19-all-cis-tetraenoyl-CoA

Names: RE3170

Source identifiers: BiGG RE3170C, Rhea 37007, VMH RE3170C, VMH RE3170R
MetaNetX MNXR103821
